ENY2: innate immunity interactions
Curated in InnateDB. Organism: Homo sapiens.

APP interacts with ENY2 (physical association). protein array, PMID 21832049